Organism: Clostridium perfringens (strain 13 / Type A)

Sub-pathway: (S)-tetrahydrodipicolinate from L-aspartate
Step 3 of 4: 4-hydroxy-tetrahydrodipicolinate synthase, gene dapA (CPE1905), UniProt Q8XJ56, EC 4.3.3.7
  L-aspartate 4-semialdehyde + pyruvate = (2S,4S)-4-hydroxy-2,3,4,5-tetrahydrodipicolinate + H2O + H(+) [RHEA:34171]
  Location: Cytoplasm
  Evidence for the pathway: by sequence model
Step 4 of 4: 4-hydroxy-tetrahydrodipicolinate reductase, gene dapB (CPE1906), UniProt Q8XJ55, EC 1.17.1.8
  (S)-2,3,4,5-tetrahydrodipicolinate + NAD(+) + H2O = (2S,4S)-4-hydroxy-2,3,4,5-tetrahydrodipicolinate + NADH + H(+) [RHEA:35323]
  (S)-2,3,4,5-tetrahydrodipicolinate + NADP(+) + H2O = (2S,4S)-4-hydroxy-2,3,4,5-tetrahydrodipicolinate + NADPH + H(+) [RHEA:35331]
  Location: Cytoplasm
  Evidence for the pathway: by sequence model

Sub-pathway: LL-2,6-diaminopimelate from (S)-tetrahydrodipicolinate (acetylase route)
Step 1 of 3: 2,3,4,5-tetrahydropyridine-2,6-dicarboxylate N-acetyltransferase, gene dapH (CPE1909), UniProt Q8XJ52, EC 2.3.1.89
  (S)-2,3,4,5-tetrahydrodipicolinate + acetyl-CoA + H2O = L-2-acetamido-6-oxoheptanedioate + CoA [RHEA:13085]
  Evidence for the pathway: by sequence model

Sub-pathway: DL-2,6-diaminopimelate from LL-2,6-diaminopimelate
Step 1 of 1: Diaminopimelate epimerase, gene dapF (CPE1846), UniProt Q46185, EC 5.1.1.7
  (2S,6S)-2,6-diaminopimelate = meso-2,6-diaminopimelate [RHEA:15393]
  Location: Cytoplasm
  Evidence for the pathway: by sequence model

Pathway: L-lysine biosynthesis via DAP pathway (amino-acid biosynthesis) in Clostridium perfringens (strain 13 / Type A).
